KCTD17 (potassium channel tetramerisation domain containing 17)
Signalling relations curated in SPIKE. Organism: Homo sapiens.

- Upstream: ATM regulates (effect not stated) KCTD17 by phosphorylation [Matsuoka 2007, PMID 17525332]
- Interacts with: STK16 (IP) [PMID 16189514]; NIF3L1 (IP) [PMID 16189514, 16713569]; LRRC18 (IP) [PMID 16189514]; RWDD4 (Y2H) [PMID 16189514]; TUBGCP4 (Y2H) [PMID 16189514]; KCTD17 (Y2H) [PMID 16189514]; KCTD17 (Y2H) [PMID 16189514]; AQP1 (IP) [PMID 16189514]; LNX1 (IP) [PMID 16189514, 16713569]; PSMA1 (IP) [PMID 16189514, 16713569]; NUDT18 (Y2H) [PMID 16189514, 17145710]